Oncogenic (deregulated) intracellular signaling pathways in activated B cell-like (ABC) diffuse large B-cell lymphoma (DLBCL)
Novel drug targets for personalized precision medicine in relapsed/refractory diffuse large B-cell lymphoma: a comprehensive review. Rosalba Camicia, et al. Mol Cancer. 2015;14:207. PMC4676894, F3

Oncogenic (deregulated) intracellular signaling pathways in activated B cell-like (ABC) diffuse large B-cell lymphoma (DLBCL). The oncogenic constitutive activation of canonical nuclear factor-kappa B (NF-κB) family members in activated B cell-like diffuse large B-cell lymphoma (ABC-DLBCL), together with a blockade in terminal B cell differentiation, which is in part mediated by BCL6, represent the hallmarks of ABC-DLBCL pathogenesis [, –, ]. The different colors that are used in the figure indicate molecules that belong to a specific pathway and/or lead to a specific outcome. Adapted from REF: [, , , ]. Information for this figure was gleaned from the following references: [, , , , –, , , , , , –, , , , , , –, , , , , , , , , , , , , –, –, , , , , –, –, –, , , , , –, –, , , ]. Abbreviations: BCR B cell receptor, BTK Bruton’s tyrosine kinase, SYK spleen tyrosine kinase, PI3K phosphoinositide 3-kinase, mTORC1 mammalian target of rapamycin (mTOR) complex 1, CD40L CD40 ligand, JAK Janus kinase, IRF4 interferon-regulatory factor 4, MALT1 mucosa-associated lymphoid tissue lymphoma translocation protein 1, BCL10 B cell lymphoma protein 10, TLR Toll-like receptor, MyD88 myeloid differentiation primary response 88, CARD11 caspase recruitment domain family, member 11, PKCβ protein kinase Cβ, STAT3 signal transducer and activator of transcription 3, BCL6 B cell lymphoma protein 6, BCL2 B cell lymphoma protein 2

Text mining of the figure suggests these Homo sapiens genes: BCR, MYD88, CD2, CD79A, CD79B, IL6, CD40, SYK, CD58, STAT3, CARD11, IRAK4, IL10, BCL10, MALT1, IRF4, BCL6, EP300, BCL2, JAK1, JAK2
